UAP1 (Homo sapiens): relations recorded in HumanCyc
The pairs below are inferred automatically from reactions and complexes. Any citations are for those, not for the pair itself.

UAP1 catalyses a step that follows the step catalysed by NME1 [PMID 8025165, 9603950, 9924799]; NME2 [PMID 8025165, 9603950, 9924799]; NME2P1 [PMID 8025165, 9603950]; NME3 [PMID 8025165, 9603950]; NME4 [PMID 8025165, 9098850, 9603950]; NME5 [PMID 8025165, 9603950]; NME6 [PMID 8025165, 9603950]; NME7 [PMID 8025165, 9603950].
UAP1 catalyses a step that precedes the step catalysed by ALG13 [PMID 8025165, 9603950, 11707391, 16100110, 23404334]; B3GNT2 [PMID 8025165, 9603950, 9892646, 35508452]; B3GNT5 [PMID 8025165, 9603950, 11283017]; DPAGT1 [PMID 8025165, 9451016, 9603950, 11707391, 12872255, 22492991 and 1 more]; GCNT2 [PMID 8025165, 8449405, 9603950, 11739194]; GCNT3 [PMID 8025165, 9603950, 9915862, 35508452]; GNE [PMID 7252518, 8025165, 9603950, 10330343, 10334995, 10431835 and 7 more]; HAS1 [PMID 8025165, 9603950]; HAS2 [PMID 8025165, 8651928, 8798477, 8798544, 9083017, 9603950 and 1 more]; HAS3 [PMID 8025165, 8651928, 8798477, 8798544, 9083017, 9603950 and 1 more]; OGT [PMID 2137449, 8025165, 9603950, 11707391, 30770249, 31672932]; PIGA [PMID 7680492, 8025165, 8193350, 8407896, 8806613, 8900170 and 11 more]; PIGC [PMID 7680492, 8025165, 8193350, 8407896, 8806613, 8900170 and 11 more]; PIGH [PMID 7680492, 8025165, 8193350, 8407896, 8806613, 8900170 and 11 more]; PIGP [PMID 7680492, 8025165, 8193350, 8407896, 8806613, 8900170 and 11 more]; PIGQ [PMID 7680492, 8025165, 8193350, 8407896, 8806613, 8900170 and 11 more]; PIGY [PMID 8025165, 8900170, 9463366, 9603950, 10944123, 11707391 and 1 more].